Left side:
- 3-oxo-(19Z,22Z,25Z,28Z)-tetratriacontatetraenoyl-CoA [(19Z,22Z,25Z,28Z)-3-oxotetratriacontatetraenoyl-CoA(4−)]: CHEBI:74290; formula C55H88N7O18P3S, charge -4; SMILES CCCCC/C=C\C/C=C\C/C=C\C/C=C\CCCCCCCCCCCCCCCC(=O)CC(=O)SCCNC(=O)CCNC(=O)[C@H](O)C(C)(C)COP(=O)([O-])OP(=O)([O-])OC[C@H]1O[C@@H](n2cnc3c(N)ncnc32)[C@H](O)[C@@H]1OP(=O)([O-])[O-]
- NADPH [NADPH(4−)]: CHEBI:57783; formula C21H26N7O17P3, charge -4; SMILES NC(=O)C1=CN([C@@H]2O[C@H](COP(=O)([O-])OP(=O)([O-])OC[C@H]3O[C@@H](n4cnc5c(N)ncnc54)[C@H](OP(=O)([O-])[O-])[C@@H]3O)[C@@H](O)[C@H]2O)C=CC1
- H(+) [hydron]: CHEBI:15378; formula H, charge 1; SMILES [H+]
Right side:
- (3R)-hydroxy-(19Z,22Z,25Z,28Z)-tetratriacontatetraenoyl-CoA [(3R,19Z,22Z,25Z,28Z)-3-hydroxytetratriacontatetraenoyl-CoA(4−)]: CHEBI:76435; formula C55H90N7O18P3S, charge -4; SMILES CCCCC/C=C\C/C=C\C/C=C\C/C=C\CCCCCCCCCCCCCCC[C@@H](O)CC(=O)SCCNC(=O)CCNC(=O)[C@H](O)C(C)(C)COP(=O)([O-])OP(=O)([O-])OC[C@H]1O[C@@H](n2cnc3c(N)ncnc32)[C@H](O)[C@@H]1OP(=O)([O-])[O-]
- NADP(+) [NADP(3−)]: CHEBI:58349; formula C21H25N7O17P3, charge -3; SMILES NC(=O)c1ccc[n+]([C@@H]2O[C@H](COP(=O)([O-])OP(=O)([O-])OC[C@H]3O[C@@H](n4cnc5c(N)ncnc54)[C@H](OP(=O)([O-])[O-])[C@@H]3O)[C@@H](O)[C@H]2O)c1
Reaction SMILES (left to right): CCCCC/C=C\C/C=C\C/C=C\C/C=C\CCCCCCCCCCCCCCCC(=O)CC(=O)SCCNC(=O)CCNC(=O)[C@H](O)C(C)(C)COP(=O)([O-])OP(=O)([O-])OC[C@H]1O[C@@H](N2C=NC3=C2N=CN=C3N)[C@H](O)[C@@H]1OP(=O)([O-])[O-].NC(=O)C1=CN([C@@H]2O[C@H](COP(=O)([O-])OP(=O)([O-])OC[C@H]3O[C@@H](N4C=NC5=C4N=CN=C5N)[C@H](OP(=O)([O-])[O-])[C@@H]3O)[C@@H](O)[C@H]2O)C=CC1.[H+]>>CCCCC/C=C\C/C=C\C/C=C\C/C=C\CCCCCCCCCCCCCCC[C@@H](O)CC(=O)SCCNC(=O)CCNC(=O)[C@H](O)C(C)(C)COP(=O)([O-])OP(=O)([O-])OC[C@H]1O[C@@H](N2C=NC3=C2N=CN=C3N)[C@H](O)[C@@H]1OP(=O)([O-])[O-].NC(=O)C1=CC=C[N+]([C@@H]2O[C@H](COP(=O)([O-])OP(=O)([O-])OC[C@H]3O[C@@H](N4C=NC5=C4N=CN=C5N)[C@H](OP(=O)([O-])[O-])[C@@H]3O)[C@@H](O)[C@H]2O)=C1
Status: approved, chemically balanced.

Literature: PMID:12482854

These participants make up RHEA:39395: 3-oxo-(19Z,22Z,25Z,28Z)-tetratriacontatetraenoyl-CoA + NADPH + H(+) = (3R)-hydroxy-(19Z,22Z,25Z,28Z)-tetratriacontatetraenoyl-CoA + NADP(+)
Gene Ontology function: GO:0018454 acetoacetyl-CoA reductase activity
Specific form of: a very-long-chain (3R)-3-hydroxyacyl-CoA + NADP(+) = a very-long-chain 3-oxoacyl-CoA + NADPH + H(+) (RHEA:48680)
